Pathway figure: Schematic depiction of the CD38/CD203a/CD73 adenosinergic pathway as a major mechanism of the acquired resistance to anti-PD-1/PD-L1 blockade within the BM niche
Paper: CD38 in Adenosinergic Pathways and Metabolic Re-programming in Human Multiple Myeloma Cells: In-tandem Insights From Basic Science to Therapy. Alberto L. Horenstein, et al. Front Immunol. 2019;10:760. PMC6491463, F3
Automatic matches of the figure's words to Homo sapiens gene names (unchecked): 100187907, CD38, RARA

Caption: Schematic depiction of the CD38/CD203a/CD73 adenosinergic pathway as a major mechanism of the acquired resistance to anti-PD-1/PD-L1 blockade within the BM niche. CD38+high MM cells catalyze NAD+ transformation to ADO via the CD38/CD203a/CD73 ectoenzymatic pathway, discontinuously expressed by BM resident cells (MM, OCs, OBs, BMSC). This step is followed by (i) the activation of the ADOR A2A and A2B on cytotoxic T-lymphocytes, with suppression of their anti-tumor functions and (ii) the induction of an anti-PD-1/PD-L1-mediated resistance to the increase of cytotoxic T-cell infiltration in the BM niche. Anti–PD-1/PD-L1-resistant MM cells also produce soluble mediators (such as IFN-β and ATRA) leading to increased expression of CD38 on mPCs via RARα. This mechanism support the use of anti-CD38 mAbs (e.g., daratumumab and isatuximab) with the ability to inhibit CD38 cyclase activity. When used in combination with PD-1/PD-L1 immune checkpoint blockade (e.g., nivolumab and atezolizumab), the result may be an improvement of antitumor immune responses with reactivation of CD8+ T effector lymphocytes leading to a control of MM cells.
